Causal activity model. Organism: Homo sapiens.

1. acetylcholine-gated monoatomic cation-selective channel activity, enabled by acetylcholine-gated channel complex (made of CHRNA4, CHRNA5, CHRNB2) [PMID 20881005]
   calcium(2+) (located in extracellular region) => calcium(2+) (located in cytoplasm) [PMID 20881005]
   occurs in: presynaptic membrane [PMID 20881005]
   part of: acetylcholine receptor signaling pathway (part of behavioral response to nicotine) [PMID 20881005]
   small-molecule activator (+): acetylcholine

Gene products: CHRNA4, CHRNA5, CHRNB2

Model: (CHRNA4:CHRNB2)2:CHRNA5 nAChR activated by acetylcholine. (Human)